Bromides
organism not stated, Comparative Toxicogenomics Database, MeSH D001965

Interactions in context:
- SLC5A5 protein affects the transport of Bromides (PMID 16500013)
